Thioacetamide (part 4 of 9)
Rattus norvegicus, Comparative Toxicogenomics Database, MeSH D013853

- Poloxamer promotes the reaction [Niclosamide inhibits the reaction [Thioacetamide results in decreased expression of CASP3 mRNA]] (PMID 32961231)
- S100B protein promotes the reaction [Thioacetamide results in increased expression of CASP3 protein] (PMID 34792689)
- SB-332235 inhibits the reaction [Thioacetamide results in increased expression of CASP3 protein] (PMID 35961375)
- Ursodeoxycholic Acid inhibits the reaction [Thioacetamide results in increased expression of CASP3 protein] (PMID 34155936)
- chloroquine diphosphate inhibits the reaction [Thioacetamide results in decreased expression of CASP8 mRNA] (PMID 29133031)
- chloroquine diphosphate promotes the reaction [Doxorubicin inhibits the reaction [Thioacetamide results in decreased expression of CASP8 mRNA]] (PMID 29133031)
- [Diethylnitrosamine co-treated with Thioacetamide co-treated with Thioctic Acid] results in decreased expression of CASP8 mRNA (PMID 23830814)
- Doxorubicin inhibits the reaction [Thioacetamide results in decreased expression of CASP8 mRNA] (PMID 29133031)
- Doxorubicin promotes the reaction [chloroquine diphosphate inhibits the reaction [Thioacetamide results in decreased expression of CASP8 mRNA]] (PMID 29133031)
- [Berberine co-treated with Thioacetamide] results in increased expression of CASP9 mRNA (PMID 30138605)
- chloroquine diphosphate inhibits the reaction [Thioacetamide results in decreased expression of CASP9 mRNA] (PMID 29133031)
- chloroquine diphosphate promotes the reaction [Doxorubicin inhibits the reaction [Thioacetamide results in decreased expression of CASP9 mRNA]] (PMID 29133031)
- [Diethylnitrosamine co-treated with Thioacetamide co-treated with Thioctic Acid] results in increased expression of CASP9 mRNA (PMID 23830814)
- Doxorubicin inhibits the reaction [Thioacetamide results in decreased expression of CASP9 mRNA] (PMID 29133031)
- Doxorubicin promotes the reaction [chloroquine diphosphate inhibits the reaction [Thioacetamide results in decreased expression of CASP9 mRNA]] (PMID 29133031)
- indole-3-carbinol inhibits the reaction [Thioacetamide results in increased expression of CASP9 protein] (PMID 37150287)
- Berberine inhibits the reaction [Thioacetamide results in decreased activity of CAT protein] (PMID 30138605)
- [Diethylnitrosamine co-treated with Thioacetamide] results in decreased expression of CAT mRNA (PMID 28943392)
- [Diethylnitrosamine co-treated with Thioacetamide] results in decreased expression of CAT protein (PMID 28943392)
- ferulic acid inhibits the reaction [Thioacetamide results in decreased activity of CAT protein] (PMID 32278740)
- Gallic Acid inhibits the reaction [Thioacetamide results in decreased activity of CAT protein] (PMID 32278740)
- indole-3-carbinol inhibits the reaction [Thioacetamide results in decreased expression of CAT protein] (PMID 37150287)
- pirinixic acid inhibits the reaction [Thioacetamide results in decreased activity of CAT protein] (PMID 15474484)
- pirinixic acid inhibits the reaction [Thioacetamide results in decreased expression of CAT mRNA] (PMID 15474484)
- Plant Extracts inhibits the reaction [Thioacetamide results in decreased activity of CAT protein] (PMID 34436826)
- Silymarin inhibits the reaction [Thioacetamide results in decreased activity of CAT protein] (PMID 32278740, 34436826, 38504479)
- thymoquinone inhibits the reaction [Thioacetamide results in decreased activity of CAT protein] (PMID 38504479)
- [Diethylnitrosamine co-treated with Thioacetamide] results in decreased expression of CBS mRNA (PMID 28943392)
- Iron, Dietary affects the reaction [Thioacetamide affects the expression of CCL2 mRNA] (PMID 18032466)
- [Diethylnitrosamine co-treated with Thioacetamide] results in increased expression of CCL21B mRNA (PMID 28943392)
- Coffee inhibits the reaction [Thioacetamide results in increased expression of CCN2 protein] (PMID 22899499)
- Niclosamide inhibits the reaction [Thioacetamide results in increased expression of CCND1 mRNA] (PMID 32961231)
- Niclosamide inhibits the reaction [Thioacetamide results in increased expression of CCND1 protein] (PMID 32961231)
- Poloxamer promotes the reaction [Niclosamide inhibits the reaction [Thioacetamide results in increased expression of CCND1 mRNA]] (PMID 32961231)
- Poloxamer promotes the reaction [Niclosamide inhibits the reaction [Thioacetamide results in increased expression of CCND1 protein]] (PMID 32961231)
- [Diethylnitrosamine co-treated with Thioacetamide] results in increased expression of CD4 mRNA (PMID 23830814)
- [Diethylnitrosamine co-treated with Thioacetamide] results in increased expression of CD63 mRNA (PMID 28943392)
- [Diethylnitrosamine co-treated with Thioacetamide] results in increased expression of CD68 mRNA (PMID 28943392)
- [Diethylnitrosamine co-treated with Thioacetamide] results in increased expression of CD74 mRNA (PMID 28943392)
- [Diethylnitrosamine co-treated with Thioacetamide co-treated with Thioctic Acid] results in increased expression of CD8A mRNA (PMID 23830814)
- [Diethylnitrosamine co-treated with Thioacetamide] results in increased expression of CD8A mRNA (PMID 23830814)
- AM 1241 inhibits the reaction [Thioacetamide results in decreased expression of CDH1 protein] (PMID 33503444)
- Silymarin inhibits the reaction [Thioacetamide results in decreased expression of CDH1 protein] (PMID 33503444)
- [Diethylnitrosamine co-treated with Thioacetamide] results in decreased expression of CDO1 mRNA (PMID 28943392)
- [Diethylnitrosamine co-treated with Thioacetamide] results in decreased expression of CELA1 mRNA (PMID 28943392)
- [Diethylnitrosamine co-treated with Thioacetamide] results in increased expression of CHPF mRNA (PMID 28943392)
- [Diethylnitrosamine co-treated with Thioacetamide] results in increased expression of CITED1 mRNA (PMID 28943392)
- [Diethylnitrosamine co-treated with Thioacetamide] results in increased expression of CKAP4 mRNA (PMID 28943392)
- [Diethylnitrosamine co-treated with Thioacetamide] results in increased expression of CLIC1 mRNA (PMID 28943392)
- 1,3-dimethylthiourea inhibits the reaction [Thioacetamide results in increased expression of COL1A1 protein] (PMID 11682029)
- Curcumin inhibits the reaction [Thioacetamide results in increased expression of COL1A1 mRNA] (PMID 17355460, 32718261)
- Cysteine inhibits the reaction [Thioacetamide results in increased expression of COL1A1 mRNA] (PMID 15158331)
- [Diethylnitrosamine co-treated with Thioacetamide co-treated with Thioctic Acid] affects the expression of COL1A1 mRNA (PMID 23830814)
- [Diethylnitrosamine co-treated with Thioacetamide] results in increased expression of COL1A1 mRNA (PMID 28943392)
- Dimethyl Sulfoxide inhibits the reaction [Thioacetamide results in increased expression of COL1A1 protein] (PMID 11682029)
- Drugs, Chinese Herbal inhibits the reaction [Thioacetamide results in increased expression of COL1A1 mRNA] (PMID 17629604)
- halofuginone inhibits the reaction [Thioacetamide results in increased expression of COL1A1 mRNA] (PMID 11172339, 12175628)
- halofuginone inhibits the reaction [Thioacetamide results in increased expression of COL1A1 protein] (PMID 12175628, 14739098, 17180598)
- Methionine inhibits the reaction [Thioacetamide results in increased expression of COL1A1 mRNA] (PMID 15158331)
- pirinixic acid inhibits the reaction [Thioacetamide results in increased expression of COL1A1 mRNA] (PMID 15474484)
- pomegranate fruit rind inhibits the reaction [Thioacetamide results in increased expression of COL1A1 mRNA] (PMID 32718261)
- pomegranate fruit rind promotes the reaction [Curcumin inhibits the reaction [Thioacetamide results in increased expression of COL1A1 mRNA]] (PMID 32718261)
- pyrrolidine dithiocarbamic acid inhibits the reaction [Thioacetamide results in increased expression of COL1A1 mRNA] (PMID 15078482)
- Silymarin inhibits the reaction [Thioacetamide results in increased expression of COL1A1 mRNA] (PMID 38504479)
- Thioctic Acid inhibits the reaction [Thioacetamide results in increased expression of COL1A1 mRNA] (PMID 21251946)
- thymoquinone inhibits the reaction [Thioacetamide results in increased expression of COL1A1 mRNA] (PMID 38504479)
- [Diethylnitrosamine co-treated with Thioacetamide] results in increased expression of COL1A2 mRNA (PMID 28943392)
- HGF protein inhibits the reaction [Thioacetamide results in increased expression of COL1A2 mRNA] (PMID 10677585)
- Iron, Dietary affects the reaction [Thioacetamide affects the expression of COL1A2 mRNA] (PMID 18032466)
- Cysteine inhibits the reaction [Thioacetamide results in increased expression of COL2A1 mRNA] (PMID 15158331)
- Methionine inhibits the reaction [Thioacetamide results in increased expression of COL2A1 mRNA] (PMID 15158331)
- Drugs, Chinese Herbal inhibits the reaction [Thioacetamide results in increased expression of COL3A1 mRNA] (PMID 17629604)
- Lipopolysaccharides inhibits the reaction [Thioacetamide results in increased expression of COL3A1 mRNA] (PMID 17621560)
- HGF protein inhibits the reaction [Thioacetamide results in increased expression of COL4A1 mRNA] (PMID 10677585)
- [Diethylnitrosamine co-treated with Thioacetamide] results in decreased expression of COQ8A mRNA (PMID 28943392)
- [Diethylnitrosamine co-treated with Thioacetamide] results in increased expression of CORO1A mRNA (PMID 28943392)
- [Diethylnitrosamine co-treated with Thioacetamide] results in increased expression of COTL1 mRNA (PMID 28943392)
- [Diethylnitrosamine co-treated with Thioacetamide] results in decreased expression of CROT mRNA (PMID 28943392)
- [Diethylnitrosamine co-treated with Thioacetamide] results in decreased expression of CRP mRNA (PMID 28943392)
- [Diethylnitrosamine co-treated with Thioacetamide] results in increased expression of CRYAB mRNA (PMID 28943392)
- [Diethylnitrosamine co-treated with Thioacetamide] results in decreased expression of CRYBG2 mRNA (PMID 28943392)
- [Diethylnitrosamine co-treated with Thioacetamide] results in increased expression of CRYL1 mRNA (PMID 28943392)
- [Diethylnitrosamine co-treated with Thioacetamide] results in decreased expression of CTH mRNA (PMID 28943392)
- Niclosamide inhibits the reaction [Thioacetamide results in increased expression of CTNNB1 protein] (PMID 32961231)
- Poloxamer promotes the reaction [Niclosamide inhibits the reaction [Thioacetamide results in increased expression of CTNNB1 protein]] (PMID 32961231)
- [Diethylnitrosamine co-treated with Thioacetamide] results in increased expression of CTSE mRNA (PMID 28943392)
- [Diethylnitrosamine co-treated with Thioacetamide] results in increased expression of CX3CL1 mRNA (PMID 23830814)
- [Diethylnitrosamine co-treated with Thioacetamide] results in decreased expression of CXCL12 mRNA (PMID 28943392)
- Lactulose inhibits the reaction [Thioacetamide results in increased expression of CXCL8 protein] (PMID 35961375)
- SB-332235 inhibits the reaction [Thioacetamide results in increased expression of CXCL8 protein] (PMID 35961375)
- [Diethylnitrosamine co-treated with Thioacetamide] results in increased expression of CYBA mRNA (PMID 28943392)
- S100B protein promotes the reaction [Thioacetamide results in increased expression of CYBB protein] (PMID 34792689)
- S100B protein promotes the reaction [VEGFA protein promotes the reaction [Thioacetamide results in increased expression of CYBB protein]] (PMID 34792689)
- salvianolic acid A inhibits the reaction [Thioacetamide results in increased expression of CYBB protein] (PMID 19822164)
- salvianolic acid B inhibits the reaction [Thioacetamide results in increased expression of CYBB protein] (PMID 19822164)
- VEGFA protein promotes the reaction [S100B protein promotes the reaction [Thioacetamide results in increased expression of CYBB protein]] (PMID 34792689)
- VEGFA protein promotes the reaction [Thioacetamide results in increased expression of CYBB protein] (PMID 34792689)
- indole-3-carbinol inhibits the reaction [Thioacetamide results in increased expression of CYCS protein] (PMID 37150287)
- Cysteine inhibits the reaction [Thioacetamide results in increased expression of CYGB protein] (PMID 15158331)
- [Diethylnitrosamine co-treated with Thioacetamide] results in increased expression of CYGB mRNA (PMID 28943392)
- estradiol 3-benzoate promotes the reaction [Thioacetamide results in increased expression of CYGB mRNA] (PMID 15716488)
- halofuginone inhibits the reaction [Thioacetamide results in increased expression of CYGB mRNA] (PMID 17180598)
- halofuginone inhibits the reaction [Thioacetamide results in increased expression of CYGB protein] (PMID 17180598)
- inchinko-to inhibits the reaction [Thioacetamide results in increased expression of CYGB protein] (PMID 15288473)
- Methionine inhibits the reaction [Thioacetamide results in increased expression of CYGB protein] (PMID 15158331)
- Drugs, Chinese Herbal promotes the reaction [Thioacetamide results in increased expression of CYP1A1 protein] (PMID 17629604)
- [Diethylnitrosamine co-treated with Thioacetamide] results in decreased expression of CYP1A2 mRNA (PMID 28943392)
- [Diethylnitrosamine co-treated with Thioacetamide] results in decreased expression of CYP2A2 mRNA (PMID 28943392)
- [Diethylnitrosamine co-treated with Thioacetamide] results in decreased expression of CYP2C mRNA (PMID 28943392)
- [Diethylnitrosamine co-treated with Thioacetamide] results in decreased expression of CYP2C13 mRNA (PMID 28943392)
- [Diethylnitrosamine co-treated with Thioacetamide] results in decreased expression of CYP2C23 mRNA (PMID 28943392)
- [Diethylnitrosamine co-treated with Thioacetamide] results in decreased expression of CYP2C37 mRNA (PMID 28943392)
- [Diethylnitrosamine co-treated with Thioacetamide] results in increased expression of CYP2C40 mRNA (PMID 28943392)
- [Diethylnitrosamine co-treated with Thioacetamide] results in increased expression of CYP2C55 mRNA (PMID 28943392)
- [Diethylnitrosamine co-treated with Thioacetamide] results in decreased expression of CYP2C6 mRNA (PMID 28943392)
- [Diethylnitrosamine co-treated with Thioacetamide] results in decreased expression of CYP2C7 mRNA (PMID 28943392)
- [Diethylnitrosamine co-treated with Thioacetamide] results in decreased expression of CYP2D10 mRNA (PMID 28943392)
- [Diethylnitrosamine co-treated with Thioacetamide] results in decreased expression of CYP2D13 mRNA (PMID 28943392)
- [Diethylnitrosamine co-treated with Thioacetamide] results in decreased expression of CYP2D22 mRNA (PMID 28943392)
- [Diethylnitrosamine co-treated with Thioacetamide] results in decreased expression of CYP2D26 mRNA (PMID 28943392)
- [Diethylnitrosamine co-treated with Thioacetamide] results in decreased expression of CYP2E1 mRNA (PMID 28943392)
- Eugenol inhibits the reaction [Thioacetamide results in increased expression of CYP2E1 protein] (PMID 20036707)
- indole-3-carbinol inhibits the reaction [Thioacetamide results in increased activity of CYP2E1 protein] (PMID 37150287)
- [Diethylnitrosamine co-treated with Thioacetamide] results in decreased expression of CYP3A11 mRNA (PMID 28943392)
- [Diethylnitrosamine co-treated with Thioacetamide] results in decreased expression of CYP3A13 mRNA (PMID 28943392)
- [Diethylnitrosamine co-treated with Thioacetamide] results in decreased expression of CYP3A23-3A1 mRNA (PMID 28943392)
- [Diethylnitrosamine co-treated with Thioacetamide] results in increased expression of CYP3A62 mRNA (PMID 28943392)
- [Diethylnitrosamine co-treated with Thioacetamide] results in decreased expression of CYP4A14 mRNA (PMID 28943392)
- [Diethylnitrosamine co-treated with Thioacetamide] results in decreased expression of CYP4A2 mRNA (PMID 28943392)
- [Diethylnitrosamine co-treated with Thioacetamide] results in decreased expression of CYP4A8 mRNA (PMID 28943392)
- [Diethylnitrosamine co-treated with Thioacetamide] results in decreased expression of CYP4F4 mRNA (PMID 28943392)
- [Diethylnitrosamine co-treated with Thioacetamide] results in decreased expression of CYP8B1 mRNA (PMID 28943392)
- [Diethylnitrosamine co-treated with Thioacetamide] results in increased expression of DCN mRNA (PMID 28943392)
- [Diethylnitrosamine co-treated with Thioacetamide] results in decreased expression of DCXR mRNA (PMID 28943392)
- [Diethylnitrosamine co-treated with Thioacetamide] results in increased expression of DDIT4L mRNA (PMID 28943392)
- [Diethylnitrosamine co-treated with Thioacetamide] results in increased expression of DEFB1 mRNA (PMID 28943392)
- [Clodronic Acid co-treated with Thioacetamide] results in increased expression of DES protein (PMID 26957569)
- [Diethylnitrosamine co-treated with Thioacetamide] results in increased expression of DMBT1 mRNA (PMID 28943392)
- [Diethylnitrosamine co-treated with Thioacetamide] results in increased expression of DNAAF1 mRNA (PMID 28943392)
- [Diethylnitrosamine co-treated with Thioacetamide] results in decreased expression of DPYS mRNA (PMID 28943392)
- Niclosamide inhibits the reaction [Thioacetamide results in increased expression of DVL2 mRNA] (PMID 32961231)
- Poloxamer promotes the reaction [Niclosamide inhibits the reaction [Thioacetamide results in increased expression of DVL2 mRNA]] (PMID 32961231)
- [Diethylnitrosamine co-treated with Thioacetamide] results in decreased expression of EBP mRNA (PMID 28943392)
- [Diethylnitrosamine co-treated with Thioacetamide] results in decreased expression of EGFR mRNA (PMID 28943392)
- Lactulose inhibits the reaction [[Thioacetamide co-treated with Galactosamine co-treated with Lipopolysaccharides] results in increased expression of EGFR mRNA] (PMID 36414212)
- Lactulose inhibits the reaction [[Thioacetamide co-treated with Galactosamine co-treated with Lipopolysaccharides] results in increased expression of EGFR protein] (PMID 36414212)
- qingdu inhibits the reaction [[Thioacetamide co-treated with Galactosamine co-treated with Lipopolysaccharides] results in increased expression of EGFR mRNA] (PMID 36414212)
- qingdu inhibits the reaction [[Thioacetamide co-treated with Galactosamine co-treated with Lipopolysaccharides] results in increased expression of EGFR protein] (PMID 36414212)
- [Thioacetamide co-treated with Galactosamine co-treated with Lipopolysaccharides] results in increased expression of EGFR mRNA (PMID 36414212)
- [Thioacetamide co-treated with Galactosamine co-treated with Lipopolysaccharides] results in increased expression of EGFR protein (PMID 36414212)
- [Diethylnitrosamine co-treated with Thioacetamide] results in decreased expression of EHHADH mRNA (PMID 28943392)
- [Diethylnitrosamine co-treated with Thioacetamide] results in increased expression of ENC1 mRNA (PMID 28943392)
- carvacrol inhibits the reaction [Thioacetamide results in increased expression of ENPP2 protein] (PMID 34155936)
- Ursodeoxycholic Acid inhibits the reaction [Thioacetamide results in increased expression of ENPP2 protein] (PMID 34155936)
- [Diethylnitrosamine co-treated with Thioacetamide] results in increased expression of ENTPD5 mRNA (PMID 28943392)
- [Diethylnitrosamine co-treated with Thioacetamide] results in decreased expression of EPHA8 mRNA (PMID 28943392)
- [Diethylnitrosamine co-treated with Thioacetamide] results in increased expression of EPHX1 mRNA (PMID 28943392)
- [Diethylnitrosamine co-treated with Thioacetamide] results in decreased expression of ETHE1 mRNA (PMID 28943392)
- [Diethylnitrosamine co-treated with Thioacetamide] results in increased expression of EZR mRNA (PMID 28943392)
- [Diethylnitrosamine co-treated with Thioacetamide] results in decreased expression of F10 mRNA (PMID 28943392)
- [Diethylnitrosamine co-treated with Thioacetamide] results in decreased expression of FAAH mRNA (PMID 28943392)
- [Diethylnitrosamine co-treated with Thioacetamide] results in decreased expression of FABP1 mRNA (PMID 28943392)
- [Diethylnitrosamine co-treated with Thioacetamide] results in increased expression of FABP2 mRNA (PMID 28943392)
- [Diethylnitrosamine co-treated with Thioacetamide] results in increased expression of FABP5 mRNA (PMID 28943392)
- [Diethylnitrosamine co-treated with Thioacetamide] results in decreased expression of FADS1 mRNA (PMID 28943392)
- [Diethylnitrosamine co-treated with Thioacetamide] results in decreased expression of FASN mRNA (PMID 28943392)
- [Diethylnitrosamine co-treated with Thioacetamide] results in increased expression of FAT1 mRNA (PMID 28943392)
- halofuginone inhibits the reaction [Thioacetamide results in increased expression of FBN1 protein] (PMID 17180598)
- [Diethylnitrosamine co-treated with Thioacetamide] results in increased expression of FCER1G mRNA (PMID 28943392)
- [Thioacetamide co-treated with Cyclosporine] results in decreased expression of FGFR4 protein (PMID 15770714)
- [Diethylnitrosamine co-treated with Thioacetamide] results in decreased expression of FGGY mRNA (PMID 28943392)
- [Diethylnitrosamine co-treated with Thioacetamide] results in decreased expression of FMO1 mRNA (PMID 28943392)
- Thioacetamide inhibits the reaction [FMO3 protein results in increased oxidation of Methimazole] (PMID 11414682)
- Berberine inhibits the reaction [Thioacetamide results in increased expression of FN1 mRNA] (PMID 30138605)
- [Diethylnitrosamine co-treated with Thioacetamide] results in increased expression of FXYD3 mRNA (PMID 28943392)
- [Diethylnitrosamine co-treated with Thioacetamide] results in decreased expression of G0S2 mRNA (PMID 28943392)
- [Diethylnitrosamine co-treated with Thioacetamide] results in decreased expression of G6PC1 mRNA (PMID 28943392)
- [Diethylnitrosamine co-treated with Thioacetamide] results in increased expression of G6PD protein (PMID 28903497)
- [Diethylnitrosamine co-treated with Thioacetamide] results in increased expression of G6PDX mRNA (PMID 28943392)
- [Diethylnitrosamine co-treated with Thioacetamide] results in decreased expression of GAMT mRNA (PMID 28943392)
- [Diethylnitrosamine co-treated with Thioacetamide] results in increased expression of GBP2 mRNA (PMID 28943392)
- [Diethylnitrosamine co-treated with Thioacetamide] results in decreased expression of GCK mRNA (PMID 28943392)
- [Diethylnitrosamine co-treated with Thioacetamide] results in decreased expression of GCKR mRNA (PMID 28943392)
- [Diethylnitrosamine co-treated with Thioacetamide] results in increased expression of GCLC mRNA (PMID 28943392)
- [Diethylnitrosamine co-treated with Thioacetamide] results in increased expression of GDA mRNA (PMID 28943392)
- alloin inhibits the reaction [Thioacetamide results in increased expression of GFAP protein] (PMID 30380640)
- Coffee inhibits the reaction [Thioacetamide results in increased activity of GGT1 protein] (PMID 22899499)
- Curcumin inhibits the reaction [Thioacetamide results in increased expression of GGT1 protein] (PMID 24704557)
- desloratadine inhibits the reaction [Thioacetamide results in increased expression of GGT1 protein] (PMID 39672344)
- [Diethylnitrosamine co-treated with Thioacetamide] results in increased expression of GGT1 mRNA (PMID 28943392)
- montelukast inhibits the reaction [Thioacetamide results in increased expression of GGT1 protein] (PMID 39716576)
- silybin-phytosome inhibits the reaction [Thioacetamide results in increased expression of GGT1 protein] (PMID 24704557)
- Silymarin inhibits the reaction [Thioacetamide results in increased activity of GGT1 protein] (PMID 38504479)
- Thioctic Acid inhibits the reaction [Thioacetamide results in increased expression of GGT1 protein] (PMID 24704557)
- thymoquinone inhibits the reaction [Thioacetamide results in increased activity of GGT1 protein] (PMID 38504479)
- Trimetazidine inhibits the reaction [Thioacetamide results in increased expression of GGT1 protein] (PMID 39716576)
- GH1 protein affects the susceptibility to Thioacetamide (PMID 11255791)
- [Diethylnitrosamine co-treated with Thioacetamide] results in decreased expression of GLS2 mRNA (PMID 28943392)
- [Diethylnitrosamine co-treated with Thioacetamide] results in increased expression of GLUL mRNA (PMID 28943392)
- [Diethylnitrosamine co-treated with Thioacetamide] results in decreased expression of GNE mRNA (PMID 28943392)
- [Diethylnitrosamine co-treated with Thioacetamide] results in decreased expression of GNMT mRNA (PMID 28943392)
- Cyclosporine inhibits the reaction [Thioacetamide results in increased expression of GOT1 protein] (PMID 15770714)
- desloratadine inhibits the reaction [Thioacetamide results in increased expression of GOT1 protein] (PMID 39672344)
- indole-3-carbinol affects the reaction [Thioacetamide results in increased expression of GOT1 protein] (PMID 37150287)
- montelukast inhibits the reaction [Thioacetamide results in increased expression of GOT1 protein] (PMID 39716576)
- Trimetazidine inhibits the reaction [Thioacetamide results in increased expression of GOT1 protein] (PMID 39716576)
- [Diethylnitrosamine co-treated with Thioacetamide] results in decreased expression of GPLD1 mRNA (PMID 28943392)
- [Diethylnitrosamine co-treated with Thioacetamide] results in increased expression of GPNMB mRNA (PMID 28943392)
- AM 1241 inhibits the reaction [Thioacetamide results in increased expression of GPT protein] (PMID 33503444)
- Berberine inhibits the reaction [Thioacetamide results in increased activity of GPT protein] (PMID 30138605)
- carvacrol inhibits the reaction [Thioacetamide results in increased activity of GPT protein] (PMID 34155936)
- chloroquine diphosphate inhibits the reaction [Thioacetamide results in increased activity of GPT protein] (PMID 29133031)
- chloroquine diphosphate promotes the reaction [Doxorubicin inhibits the reaction [Thioacetamide results in increased activity of GPT protein]] (PMID 29133031)
- Clodronic Acid promotes the reaction [Thioacetamide results in increased expression of GPT protein] (PMID 26957569)
- Coffee inhibits the reaction [Thioacetamide results in increased activity of GPT protein] (PMID 22899499)
- Curcumin inhibits the reaction [Thioacetamide results in increased activity of GPT protein] (PMID 32718261)
- Curcumin inhibits the reaction [Thioacetamide results in increased expression of GPT protein] (PMID 24704557)
- Cyclosporine inhibits the reaction [Thioacetamide results in increased expression of GPT protein] (PMID 15770714)
- desloratadine inhibits the reaction [Thioacetamide results in increased expression of GPT protein] (PMID 39672344)
- Doxorubicin inhibits the reaction [Thioacetamide results in increased activity of GPT protein] (PMID 29133031)
- Febuxostat inhibits the reaction [Thioacetamide results in increased activity of GPT protein] (PMID 39489394)
- indole-3-carbinol affects the reaction [Thioacetamide results in increased expression of GPT protein] (PMID 37150287)
- Lactulose inhibits the reaction [[Thioacetamide co-treated with Galactosamine co-treated with Lipopolysaccharides] results in increased expression of GPT protein] (PMID 36414212)
- [Melatonin co-treated with Thioacetamide] results in increased expression of GPT protein (PMID 31967703)
- Mesalamine inhibits the reaction [Thioacetamide results in increased activity of GPT protein] (PMID 29738702)
- montelukast inhibits the reaction [Thioacetamide results in increased expression of GPT protein] (PMID 39716576)
- pomegranate fruit rind inhibits the reaction [Thioacetamide results in increased activity of GPT protein] (PMID 32718261)
- pomegranate fruit rind promotes the reaction [Curcumin inhibits the reaction [Thioacetamide results in increased activity of GPT protein]] (PMID 32718261)
- qingdu inhibits the reaction [[Thioacetamide co-treated with Galactosamine co-treated with Lipopolysaccharides] results in increased expression of GPT protein] (PMID 36414212)
